Pathway figure: Biosynthetic pathway of methionine showing the formation of the homocysteine moiety from homoserine (left branch) and the origin of the methyl group from the folate branch (right branch)
Paper: The Folate Branch of the Methionine Biosynthesis  Pathway in Streptomyces lividans: Disruption of  the 5,10-Methylenetetrahydrofolate Reductase  Gene Leads to Methionine Auxotrophy. Jorge Blanco, et al. J Bacteriol. 1998 Mar;180(6):1586-1591. PMC107064, F1

Caption: Biosynthetic pathway of methionine showing the formation of the homocysteine moiety from homoserine (left branch) and the origin of the methyl group from the folate branch (right branch). metF encodes the 5,10-methylenetetrahydrofolate reductase (MetF); MetE and MetH are alternative methyltransferases.
